Source: MetaCyc pathway diagram

Processes:
1. H2O + furfural => 2-(dihydroxymethyl)furan
2. O2 + 2-(dihydroxymethyl)furan => 2-furoate + hydrogen peroxide + H+
3. ATP + 2-furoate + coenzyme A => diphosphate + 2-furoyl-CoA + AMP
   catalysed by: HmfD
4. A + H2O + 2-furoyl-CoA => A(H2) + S-(5-hydroxy-2-furoyl)-CoA
   catalysed by: furoyl-CoA dehydrogenase (HmfC, HmfB, HmfA)
5. S-(5-hydroxy-2-furoyl)-CoA => 5-oxo-2-furoyl-CoA
6. H2O + 5-oxo-2-furoyl-CoA => H+ + (2Z)-2-hydroxypent-2-enedioyl-CoA
7. (2Z)-2-hydroxypent-2-enedioyl-CoA => 2-oxoglutaryl-CoA
8. 2-oxoglutaryl-CoA + H2O => H+ + 2-oxoglutarate + coenzyme A
   catalysed by: HmfE

The pathway described above is: furfural degradation

Identifier: PWY-6997
